Causal activity model. Organism: Danio rerio.

1. transcription coactivator activity, enabled by net1 [direct assay: PMID 28778986]
   occurs in: nucleus [PMID 28778986]
   directly positively regulates (+) step 2 (smad2 DNA-binding transcription factor activity, RNA polymerase II-specific) [direct assay, mutant phenotype: PMID 28778986]

2. DNA-binding transcription factor activity, RNA polymerase II-specific, enabled by smad2 [biological aspect of ancestor, direct assay, mutant phenotype: GO_REF:0000033, PMID 17306248, PMID 28778986]
   occurs in: nucleus [PMID 28778986]
   is causally upstream of, positive effect (+) step 3 (nodal signaling pathway) [direct assay, mutant phenotype: PMID 28778986]

3. nodal signaling pathway
   part of: mesendoderm development [PMID 28778986]

Gene products: net1, smad2

Model: ZDB-PUB-170806-6